Transport systems of one family in the Transporter Classification Database (Recognized transporters of unknown biochemical mechanism).

The ATP release protein, Mcd4Animals, plants and fungiMcd4 of Saccharomyces cerevisiae (P36051)
  Substrates: ATP
  Protein: MCD4 (P36051) - GPI ethanolamine phosphate transferase 1 - Saccharomyces cerevisiae (strain ATCC 204508 / S288c) (Baker's yeast) - 14 TMS - Endoplasmic reticulum membrane / Multi-pass membrane protein
  PMIDs: 8091859, 8196765, 10069808, 10514566, 11470244, 12023081, 12807869, 14562095, 16233801, 16704983, 18407956

Mcd4 homologue
  Example: Mcd4 homologue of Paramecium tetraurelia [Ciliates]
  Substrates: ATP
  Protein: GSPATT00002174001 (A0DG78) - Chromosome undetermined scaffold_5, whole genome shotgun sequence - Paramecium tetraurelia - 14 TMS

Name of this entry: The ATP Exporter (ATP-E) Family (TC 9.A.6).